References for The H+- or Na+-translocating F-type, V-type and A-type ATPase (F-ATPase) Superfamily (TC 3.A.2) (part 1 of 2)
============================================================

Abbas, Y.M., D. Wu, S.A. Bueler, C.V. Robinson, and J.L. Rubinstein. (2020). Structure of V-ATPase from the mammalian brain. Science 367: 1240-1246.
Abrahams, J.P., A.G.W. Leslie, R. Lutter, and J.E. Walker. (1994). Structure at 2.8 Å resolution of F1-ATPase from bovine heart mitochondria. Nature 370: 621-628.
Adachi, K., K. Oiwa, T. Nishizaka, S. Furuike, H. Noji, H. Itoh, M. Yoshida, and K. Kinosita Jr. (2007). Coupling of rotation and catalysis in F(1)-ATPase revealed by single-molecule imaging and manipulation. Cell. 130: 309-321.
Ai, G., P. Liu, and H. Ge. (2017). Torque-coupled thermodynamic model for F_{o}F_{1}-ATPase. Phys Rev E 95: 052413.
Albuquerque-Wendt, A., C. McCoy, R. Neish, U. Dobramysl, &.#.1.9.9.;. Alagöz, T. Beneke, S.A. Cowley, K. Crouch, R.J. Wheeler, J.C. Mottram, and E. Gluenz. (2025). TransLeish: Identification of membrane transporters essential for survival of intracellular Leishmania parasites in a systematic gene deletion screen. Nat Commun 16: 299.
Allegretti, M., N. Klusch, D.J. Mills, J. Vonck, W. Kühlbrandt, and K.M. Davies. (2015). Horizontal membrane-intrinsic α-helices in the stator a-subunit of an F-type ATP synthase. Nature 521: 237-240.
Almendro-Vedia, V., P. Natale, D. Valdivieso González, M.P. Lillo, J.L. Aragones, and I. López-Montero. (2021). How rotating ATP synthases can modulate membrane structure. Arch Biochem Biophys 708: 108939. [Epub: Ahead of Print]
Amore, G., E. Calì, M. Spanò, G. Ceravolo, G.D. Mangano, G. Scorrano, S. Efthymiou, V. Salpietro, H. Houlden, and G. Di Rosa. (2023). ATP6V1B2-related disorders featuring Lennox-Gastaut-syndrome: A case-based overview. Brain Dev. [Epub: Ahead of Print]
Anraku, Y. (1996). Structure and function of the yeast vacuolar membrane H+-ATPase. In: Handbook of Biological Physics, vol. 2, W.N. Konings, H.R. Daback and J.S. Lolkema (Eds.), Elsevier Science B.V., pp. 93-109.
Antoniadi, M., D. Lambrou, F. Mylona, L. Florentin, C. Bili, C.J. Stefanidis, and S. Kostaridou. (2024). Neonatal Onset Distal Renal Tubular Acidosis: Description of Two Novel Variants on the Gene and Review of the Literature on Associated Extrarenal Manifestations. J Pediatr Genet 13: 335-344.
Balabaskaran Nina, P., N.V. Dudkina, L.A. Kane, J.E. van Eyk, E.J. Boekema, M.W. Mather, and A.B. Vaidya. (2010). Highly divergent mitochondrial ATP synthase complexes in Tetrahymena thermophila. PLoS Biol 8: e1000418.
Blair, A., L. Ngo, J. Park, I.T. Paulsen, and M.H. Saier, Jr. (1996). Phylogenetic analyses of the homologous transmembrane channel-forming proteins of the F0F1-ATPases of bacteria, chloroplasts and mitochondria. Microbiology 142: 17-32.
Bowman, B.J., M.E. McCall, R. Baertsch, and E.J. Bowman. (2006). A model for the proteolipid ring and bafilomycin/concanamycin-binding site in the vacuolar ATPase of Neurospora crassa. J. Biol. Chem. 281: 31885-31893.
Brandt, K. and V. Müller. (2015). Hybrid rotors in F1F(o) ATP synthases: subunit composition, distribution, and physiological significance. Biol Chem 396: 1031-1042.
Brandt, K., D.B. Müller, J. Hoffmann, C. Hübert, B. Brutschy, G. Deckers-Hebestreit, and V. Müller. (2013). Functional production of the Na+ F1F(O) ATP synthase from Acetobacterium woodii in Escherichia coli requires the native AtpI. J. Bioenerg. Biomembr. 45: 15-23.
Buchert, F., B. Bailleul, and P. Joliot. (2021). Disentangling chloroplast ATP synthase regulation by proton motive force and thiol modulation in Arabidopsis leaves. Biochim. Biophys. Acta. Bioenerg 1862: 148434.
Bulygin, V.V., T.M. Duncan, and R.L. Cross. (2004). Rotor/Stator interactions of the epsilon subunit in Escherichia coli ATP synthase and implications for enzyme regulation. J. Biol. Chem. 279: 35616-35621.
Carraro, M., V. Checchetto, G. Sartori, R. Kucharczyk, J.P. di Rago, G. Minervini, C. Franchin, G. Arrigoni, V. Giorgio, V. Petronilli, S.C.E. Tosatto, G. Lippe, I. Szabó, and P. Bernardi. (2018). High-Conductance Channel Formation in Yeast Mitochondria is Mediated by F-ATP Synthase e and g Subunits. Cell Physiol Biochem 50: 1840-1855.
Chen, K., Y. Wu, L. Xu, C. Wang, and J. Xue. (2024). Identification of the metabolic protein ATP5MF as a potential therapeutic target of TNBC. J Transl Med 22: 932.
Cheuk, A. and T. Meier. (2021). Rotor subunits adaptations in ATP synthases from photosynthetic organisms. Biochem Soc Trans 49: 541-550.
Chicherin, I.V., S.A. Levitskii, M.V. Baleva, I.A. Krasheninnikov, M.V. Patrushev, and P.A. Kamenski. (2021). Labelling and Visualization of Mitochondrial Genome Expression Products in Baker''s Yeast Saccharomyces cerevisiae. J Vis Exp.
Cipriano, D.J., Y. Wang, S. Bond, A. Hinton, K.C. Jefferies, J. Qi, and M. Forgac. (2008). Structure and regulation of the vacuolar ATPases. Biochim. Biophys. Acta. 1777: 599-604.
Couoh-Cardel, S., Y.C. Hsueh, S. Wilkens, and L. Movileanu. (2016). Yeast V-ATPase Proteolipid Ring Acts as a Large-conductance Transmembrane Protein Pore. Sci Rep 6: 24774.
Courbon, G.M., P.R. Palme, L. Mann, A. Richter, P. Imming, and J.L. Rubinstein. (2023). Mechanism of mycobacterial ATP synthase inhibition by squaramides and second generation diarylquinolines. EMBO. J. e113687. [Epub: Ahead of Print]
De Muylder, G., B. Vanhollebeke, G. Caljon, A.R. Wolfe, J. McKerrow, and J.C. Dujardin. (2016). Naloxonazine, an Amastigote-Specific Compound, Affects Leishmania Parasites through Modulation of Host-Encoded Functions. PLoS Negl Trop Dis 10: e0005234.
Deckers-Hebestreit, G. and K. Altendorf. (1996). The F0F1-type ATP synthases of bacteria: structure and function of the F0 complex. Ann. Rev. Microbiol. 50: 791-824.
Dettmer, J., A. Hong-Hermesdorf, Y.D. Stierhof, and K. Schumacher. (2006). Vacuolar H+-ATPase activity is required for endocytic and secretory trafficking in Arabidopsis. Plant Cell 18: 715-730.
Dibrova, D.V., M.Y. Galperin, and A.Y. Mulkidjanian. (2010). Characterization of the N-ATPase, a distinct, laterally transferred Na+-translocating form of the bacterial F-type membrane ATPase. Bioinformatics 26: 1473-1476.
Dimroth, P., H. Wang, M. Grabe, and G. Oster. (1999). Energy transduction in the sodium F-ATPase of Propionigenium modestum. Proc. Natl. Acad. Sci. USA 96: 4924-4929.
Dong, X., Y. Li, W. Li, W. Kang, R. Tang, W. Wu, Z. Xing, and L. Zhou. (2021). The function of Cav-1 in MDA-MB-231 breast cancer cell migration and invasion induced by ectopic ATP5B. Med Oncol 38: 73.
Eaton, A.F., M. Merkulova, and D. Brown. (2021). The H-ATPase (V-ATPase): from proton pump to signaling complex in health and disease. Am. J. Physiol. Cell Physiol. 320: C392-C414.
Elston, T., H. Wang, and G. Oster. (1998). Energy transduction in ATP synthase. Nature 391: 510-513.
Ferencz, C.M., P. Petrovszki, A. Dér, K. Sebők-Nagy, Z. Kóta, and T. Páli. (2017). Oscillating Electric Field Measures the Rotation Rate in a Native Rotary Enzyme. Sci Rep 7: 45309.
Ferguson, S.A., S. Keis, and G.M. Cook. (2006). Biochemical and Molecular Characterization of a Na+-Translocating F1F0-ATPase from the Thermoalkaliphilic Bacterium Clostridium paradoxum. J. Bacteriol. 188(14): 5045-5054.
Finnigan, G.C., V. Hanson-Smith, T.H. Stevens, and J.W. Thornton. (2012). Evolution of increased complexity in a molecular machine. Nature 481: 360-364.
Flannery, A.R., L.A. Graham, and T.H. Stevens. (2004). Topological characterization of the c, c', and c'' subunits of the vacuolar ATPase from the yeast Saccharomyces cerevisiae. J. Biol. Chem. 279: 39856-39862.
Forgac, M. (1999). Structure and properties of the vacuolar (H+)-ATPases. J. Biol. Chem. 274: 12951-12954.
Gahura, O., K. Šubrtová, H. Váchová, B. Panicucci, I.M. Fearnley, M.E. Harbour, J.E. Walker, and A. Zíková. (2018). The F -ATPase from Trypanosoma brucei is elaborated by three copies of an additional p18-subunit. FEBS J. 285: 614-628.
Gao, C., Y. Wang, B. Jiang, G. Liu, L. Yu, Z. Wei, and C. Yang. (2011). A novel vacuolar membrane H+-ATPase c subunit gene (ThVHAc1) from Tamarix hispida confers tolerance to several abiotic stresses in Saccharomyces cerevisiae. Mol Biol Rep 38: 957-963.
Giambra, M., A. Di Cristofori, F. Raimondo, R. Rigolio, D. Conconi, G. Chiarello, S.M. Tabano, L. Antolini, G. Nicolini, M. Bua, D. Ferlito, G. Carrabba, C.G. Giussani, M. Lavitrano, and A. Bentivegna. (2024). Vacuolar Proton-Translocating ATPase May Take Part in the Drug Resistance Phenotype of Glioma Stem Cells. Int J Mol Sci 25:.
Goldsmith, E.J. (1996). Allosteric enzymes as models for chemomechanical energy transducing assemblies. FASEB J. 10: 702-708.
Guo, H. and J.L. Rubinstein. (2018). Cryo-EM of ATP synthases. Curr. Opin. Struct. Biol. 52: 71-79.
Guo, H., S.A. Bueler, and J.L. Rubinstein. (2017). Atomic model for the dimeric FO region of mitochondrial ATP synthase. Science 358: 936-940.
Guo, H., T. Suzuki, and J.L. Rubinstein. (2019). Structure of a bacterial ATP synthase. Elife 8:.
Hahn, A., J. Vonck, D.J. Mills, T. Meier, and W. Kühlbrandt. (2018). Structure, mechanism, and regulation of the chloroplast ATP synthase. Science 360:.
Hards, K. and G.M. Cook. (2018). Targeting bacterial energetics to produce new antimicrobials. Drug Resist Updat 36: 1-12.
Harrison, M.A. and S.P. Muench. (2018). The Vacuolar ATPase - A Nano-scale Motor That Drives Cell Biology. Subcell Biochem 87: 409-459.
Harrison, M.A., J. Murray, B. Powell, Y.-I. Kim, M.E. Finbow, and J.B.C. Findlay. (1999). Helical interactions and membrane disposition of the 16-kDa proteolipid subunit of the vacuolar H+-ATPase analyzed by cysteine replacement mutagenesis. J. Biol. Chem. 274: 25461-25470.
Hilario, E. and J.P. Gogarten. (1998). The prokaryote-to-eukaryote transition reflected in the evolution of the V/F/A-ATPase catalytic and proteolipid subunits. J. Mol. Evol. 46: 703-715.
Hinton, A., S. Bond, and M. Forgac. (2009). V-ATPase functions in normal and disease processes. Pflugers Arch 457: 589-598.
Hohlweg, W., G.E. Wagner, H.F. Hofbauer, F. Sarkleti, M. Setz, N. Gubensäk, S. Lichtenegger, S.F. Falsone, H. Wolinski, S. Kosol, C. Oostenbrink, S.D. Kohlwein, and K. Zangger. (2018). A cation-π interaction in a transmembrane helix of vacuolar ATPase retains the proton transporting arginine in a hydrophobic environment. J. Biol. Chem. [Epub: Ahead of Print]
Huang, X., S. Kuang, Z. Shen, M. Liang, and Z. Lin. (2020). High glucose disrupts autophagy lysosomal pathway in gingival epithelial cells via ATP6V0C. J Periodontol 91: 705-714.
Imamura, H., M. Nakano, H. Noji, E. Muneyuji, S. Ohkuma, M. Yoshida, and K. Yokoyama. (2003). Evidence for rotation of V1-ATPase. Proc. Natl. Acad. Sci. USA 100: 2312-2315.
Ishmukhametov, R.R., J.B. Pond, A. Al-Huqail, M.A. Galkin, and S.B. Vik. (2008). ATP synthesis without R210 of subunit a in the Escherichia coli ATP synthase. Biochim. Biophys. Acta. 1777(1): 32-38.
Ivontsin, L.A., E.V. Mashkovtseva, and Y.R. Nartsissov. (2024). Molecular Dynamics Simulations of the Mutated Proton-Transferring -Subunit of FF-ATP Synthase. Int J Mol Sci 25:.
Jones, P.C., W. Jiang, and R.H. Fillingame. (1998). Arrangement of the multicopy H+-translocating subunit c in the membrane sector of the Escherichia coli F1F0 ATP synthase. J. Biol. Chem. 273: 17178-17185.
Kakinuma, Y., I. Yamato, and T. Murata. (1999). Structure and function of vacuolar Na+-translocating ATPase in Enterococcus hirae. J. Bioenerg. Biomemb. 31: 7-14.
Kalyanaraman, B., G. Cheng, M. Hardy, and M. You. (2023). OXPHOS-targeting drugs in oncology: new perspectives. Expert Opin Ther Targets. [Epub: Ahead of Print]
Kane, P.M. (1999). Vacuolar ATPases: structure, function, assembly and biosynthesis. J. Bioenerg. Biomembr. 31: 1-83.
Kane, Patricia M. (2006). The Where, When, and How of Organelle Acidification by the Yeast Vacuola H+ - ATPase. Microbio. Molecular Bio. Rev. 70: 177-191.
Kang, S.J., Y. Todokoro, S. Bak, T. Suzuki, M. Yoshida, T. Fujiwara, and H. Akutsu. (2018). Direct assignment of C solid-state NMR signals of TFF ATP synthase subunit c-ring in lipid membranes and its implication for the ring structure. J Biomol NMR 70: 53-65.
Kartner N., Yao Y., Bhargava A. and Manolson MF. (2013). Topology, glycosylation and conformational changes in the membrane domain of the vacuolar H+-ATPase a subunit. J Cell Biochem. 114(7):1474-87.
Kato, S., M. Yoshida, and Y. Kato-Yamada. (2007). Role of the epsilon subunit of thermophilic F1-ATPase as a sensor for ATP. J. Biol. Chem. 282: 37618-37623.
Kinosita, K., Jr., R. Yasuda, H. Noji, S. Ishiwata, and M. Yoshida. (1998). F1-ATPase: a rotory motor made of a single molecule. Cell 93: 21-24.
Knight, A.J. and C.A. Behm. (2012). Minireview: the role of the vacuolar ATPase in nematodes. Exp Parasitol 132: 47-55.
Kondo, K., M. Izumi, K. Inabe, K. Yoshida, M. Imashimizu, T. Suzuki, and T. Hisabori. (2021). The phototroph-specific β-hairpin structure of the γ subunit of FF-ATP synthase is important for efficient ATP synthesis of cyanobacteria. J. Biol. Chem. 297: 101027.
Kopp, J., D. Jahn, G. Vogt, A. Psoma, E. Ratto, W. Morelle, N. Stelzer, I. Hausser, A. Hoffmann, M.R. de Los Santos, L.A. Koch, B. Fischer-Zirnsak, C. Thiel, W. Palm, D. Meierhofer, G. van den Bogaart, F. Foulquier, A. Meinhardt, and U. Kornak. (2024). Golgi pH elevation due to loss of V-ATPase subunit V0a2 function correlates with tissue-specific glycosylation changes and globozoospermia. Cell Mol Life Sci 82: 4.
Kosmidis, E., C.G. Shuttle, J. Preobraschenski, M. Ganzella, P.J. Johnson, S. Veshaguri, J. Holmkvist, M.P. Møller, O. Marantos, F. Marcoline, M. Grabe, J.L. Pedersen, R. Jahn, and D. Stamou. (2022). Regulation of the mammalian-brain V-ATPase through ultraslow mode-switching. Nature 611: 827-834.
Kühlbrandt, W. (2019). Structure and Mechanisms of F-Type ATP Synthases. Annu. Rev. Biochem. 88: 515-549.
Lapashina, A.S. and B.A. Feniouk. (2018). ADP-Inhibition of H+-FF-ATP Synthase. Biochemistry (Mosc) 83: 1141-1160.
Lapashina, A.S., N.D. Kashko, V.M. Zubareva, K.V. Galkina, O.V. Markova, D.A. Knorre, and B.A. Feniouk. (2022). Attenuated ADP-inhibition of FF ATPase mitigates manifestations of mitochondrial dysfunction in yeast. Biochim. Biophys. Acta. Bioenerg 1863: 148544.
Lau, W.C. and J.L. Rubinstein. (2012). Subnanometre-resolution structure of the intact Thermus thermophilus H+-driven ATP synthase. Nature 481: 214-218.
Lee, S.C., V. Arya, X. Yang, D.A. Volpe, and L. Zhang. (2017). Evaluation of transporters in drug development: Current status and contemporary issues. Adv Drug Deliv Rev 116: 100-118.
Li, X.Y. and Y.L. Yang. (2013). [Mitochondrial disorders associated with mitochondrial respiratory chain complex V deficiency]. Zhongguo Dang Dai Er Ke Za Zhi 15: 596-600.
Lin, H.Y., C.J. Liang, M.Y. Yang, P.L. Chen, T.M. Wang, Y.H. Chen, Y.H. Shih, W. Liu, C.C. Chiu, C.K. Chiang, C.S. Lin, and H.C. Lin. (2024). Critical roles of tubular mitochondrial ATP synthase dysfunction in maleic acid-induced acute kidney injury. Apoptosis 29: 620-634.
Litty, D. and V. Müller. (2020). A Na A A ATP synthase with a V-type c subunit in a mesophilic bacterium. FEBS J. 287: 3012-3023.
Liu, S., T.J. Charlesworth, J.V. Bason, M.G. Montgomery, M.E. Harbour, I.M. Fearnley, and J.E. Walker. (2015). The purification and characterization of ATP synthase complexes from the mitochondria of four fungal species. Biochem. J. 468: 167-175.
Liu, X., X. Liang, X. Shi, and J. Zhang. (2025). Vacuolar (H)-ATPase Genes Are Essential for Cuticle and Wing Development in. Genes (Basel) 16:.
Liu, Y., Y. Guo, Q. Zeng, Y. Hu, R. He, W. Ma, C. Qian, T. Hua, F. Song, Y. Cai, L. Zhu, X. Ren, J. Xu, C. Zheng, L. Ding, J. Ge, W. Wang, H. Xu, M. Ge, and G. Zheng. (2024). Prosapogenin A induces GSDME-dependent pyroptosis of anaplastic thyroid cancer through vacuolar ATPase activation-mediated lysosomal over-acidification. Cell Death Dis 15: 586.
Lo, C.H. and J. Zeng. (2023). Defective lysosomal acidification: a new prognostic marker and therapeutic target for neurodegenerative diseases. Transl Neurodegener 12: 29.
Long, J.C., S. Wang, and S.B. Vik. (1998). Membrane topology of subunit a of the F1F0 ATP synthase as determined by labeling of unique cysteine residues. J. Biol. Chem. 273: 16235-16240.
Lyu, H. and Y.S. Zuo. (2024). Dynamic modulation of transthylakoid electric potential by chloroplast ATP synthases. Biochimie 221: 27-37.
Makar, A.N., A. Boraman, P. Mosen, J.E. Simpson, J. Marques, T. Michelberger, S. Aitken, A.P. Wheeler, D. Winter, A. von Kriegsheim, and N. Gammoh. (2024). The V-ATPase complex component RNAseK is required for lysosomal hydrolase delivery and autophagosome degradation. Nat Commun 15: 7743.
Marshansky, V. (2022). Discovery and Study of Transmembrane Rotary Ion-Translocating Nano-Motors: F-ATPase/Synthase of Mitochondria/Bacteria and V-ATPase of Eukaryotic Cells. Biochemistry (Mosc) 87: 702-719.
Maxson, M.E. and S. Grinstein. (2014). The vacuolar-type H⁺-ATPase at a glance - more than a proton pump. J Cell Sci 127: 4987-4993.
Mazhab-Jafari, M.T. and J.L. Rubinstein. (2016). Cryo-EM studies of the structure and dynamics of vacuolar-type ATPases. Sci Adv 2: e1600725.
McMillan, D.G., S.A. Ferguson, D. Dey, K. Schröder, H.L. Aung, V. Carbone, G.T. Attwood, R.S. Ronimus, T. Meier, P.H. Janssen, and G.M. Cook. (2011). A1Ao-ATP synthase of Methanobrevibacter ruminantium couples sodium ions for ATP synthesis under physiological conditions. J. Biol. Chem. 286: 39882-39892.
Meier, A., H. Erler, and E. Beitz. (2018). Targeting Channels and Transporters in Protozoan Parasite Infections. Front Chem 6: 88.
Mitome, N., H. Sato, T. Tomiyama, K. Shimabukuro, T. Matsunishi, K. Hamada, and T. Suzuki. (2017). Identification of aqueous access residues of the sodium half channel in transmembrane helix 5 of the Fo-a subunit of Propionigenium modestum ATP synthase. Biophys Physicobiol 14: 41-47.
Montgomery, M.G., J. Petri, T.E. Spikes, and J.E. Walker. (2021). Structure of the ATP synthase from provides targets for treating tuberculosis. Proc. Natl. Acad. Sci. USA 118:.
Montgomery, M.G., O. Gahura, A.G.W. Leslie, A. Zíková, and J.E. Walker. (2018). ATP synthase from has an elaborated canonical F-domain and conventional catalytic sites. Proc. Natl. Acad. Sci. USA 115: 2102-2107.
Morales-Rios, E., I.N. Watt, Q. Zhang, S. Ding, I.M. Fearnley, M.G. Montgomery, M.J. Wakelam, and J.E. Walker. (2015). Purification, characterization and crystallization of the F-ATPase from Paracoccus denitrificans. Open Biol 5:.
Muhammed, Z., S. Arai, S. Saijo, I. Yamato, T. Murata, and A. Suenaga. (2012). Calculating the Na⁺ translocating V-ATPase catalytic site affinity for substrate binding by homology modeled NtpA monomer using molecular dynamics/free energy calculation. J Mol Graph Model 37: 59-66.
Mulkidjanian A.Y., K.S. Makarova, M.Y. Galperin, E.V. Koonin. (2007). Inventing the dynamo machine: the evolution of the F-type and V-type ATPases. Nat Rev Microbiol. 5: 892-899.
Müller, V., C. Ruppert, and T. Lemker. (1999). Structure and function of the A1A0-ATPases from methanogenic archaea. J. Bioenerg. 31: 15-27.
Murata, T., I. Yamato, Y. Kakinuma, A.G. Leslie, and J.E. Walker. (2005). Structure of the rotor of the V-Type Na+-ATPase from Enterococcus hirae. Science 308: 654-659.
Murata, T., I. Yamato, Y. Kakinuma, M. Shirouzu, J.E. Walker, S. Yokoyama, and S. Iwata. (2008). Ion binding and selectivity of the rotor ring of the Na+-transporting V-ATPase. Proc. Natl. Acad. Sci. USA 105: 8607-8612.
Murphy, B.J., N. Klusch, J. Langer, D.J. Mills, &.#.2.1.4.;. Yildiz, and W. Kühlbrandt. (2019). Rotary substates of mitochondrial ATP synthase reveal the basis of flexible F-F coupling. Science 364:.
Nakamoto, R.K. (1996). Mechanisms of active transport in the F0F1 ATP synthase. J. Membr. Biol. 151: 101-111.
Neginskaya, M.A., S.E. Morris, and E.V. Pavlov. (2023). Refractive Index Imaging Reveals That Elimination of the ATP Synthase C Subunit Does Not Prevent the Adenine Nucleotide Translocase-Dependent Mitochondrial Permeability Transition. Cells 12:.